Phosphatidylethanolamine Biosynthesis PE(11D3/11D5) (SMP0030323, PW031205)

Organism: Homo sapiens
Category: Metabolite Pathway / Metabolic

Description:
Phosphatidylethanolamines (PE) are a class of phospholipids that incorporate a phosphoric acid headgroup into a diacylglycerol backbone. They are the second most abundant phospholipid in eukaryotic cell membranes, and contrary to phosphatidylcholine, it is concentrated with phosphatidylserine in the cell membrane's inner leaflet. In Homo sapiens, there exist two phosphatidylethanolamine biosynthesis pathways. In the visualization, all enzymes that are dark green in colour are membrane-localized. The first pathway synthesizes phosphatidylethanolamine from ethanolamine via the Kennedy pathway. First, the cytosol-localized enzyme choline/ethanolamine kinase catalyzes the conversion of choline into phosphocholine. Second, choline-phosphate cytidylyltransferase, localized to the endoplasmic reticulum membrane, catalyzes the conversion of phosphocholine to CDP-choline. Last, choline/ethanolaminephosphotransferase catalyzes phosphatidylcholine biosynthesis from CDP-choline. It requires either magnesium or manganese ions as cofactors. Phosphatidylethanolamine is also synthesized from phosphatidylserine at the mitochondrial inner membrane by phosphatidylserine decarboxylase. Phosphatidylserine, itself, is synthesized using a base-exchange reaction with phosphatidylcholine. This reaction is catalyzed by phosphatidylserine synthase which is located in the endoplasmic reticulum membrane.

Proteins:
Phosphatidylserine synthase 1 (PTDSS1, P48651); Phosphatidylserine decarboxylase proenzyme (PISD, Q9UG56); Ethanolamine-phosphate cytidylyltransferase (PCYT2, Q99447); Choline/ethanolaminephosphotransferase 1 (CEPT1, Q9Y6K0); Choline kinase alpha (CHKA, P35790)

Metabolites:
Adenosine diphosphate; Adenosine triphosphate; CDP-Ethanolamine; Carbon dioxide; Choline; Cytidine monophosphate; Cytidine triphosphate; DG(11D3/11D5/0:0); Ethanolamine; Hydrogen Ion; L-Serine; O-Phosphoethanolamine; PC(11D3/11D5); PE(11D3/11D5); PS(11D3/11D5); Pyrophosphate

Steps:
1. Ethanolamine + Adenosine triphosphate => Adenosine diphosphate + Hydrogen Ion + O-Phosphoethanolamine; catalysed by Choline kinase alpha (CHKA); EC 2.7.1.82
2. Cytidine triphosphate + O-Phosphoethanolamine => CDP-Ethanolamine + Pyrophosphate; catalysed by Ethanolamine-phosphate cytidylyltransferase (PCYT2); EC 2.7.7.14
3. CDP-Ethanolamine + DG(11D3/11D5/0:0) => Cytidine monophosphate + PE(11D3/11D5); catalysed by Choline/ethanolaminephosphotransferase 1 (CEPT1)
4. PC(11D3/11D5) + L-Serine => PS(11D3/11D5) + Choline; catalysed by Phosphatidylserine synthase 1 (PTDSS1); EC 2.7.8.-
5. PS(11D3/11D5) => Carbon dioxide + PE(11D3/11D5); catalysed by Phosphatidylserine decarboxylase proenzyme (PISD)

Linked pathways:
Phosphatidylcholine Biosynthesis via PC(11D3/11D5)

References:
PMID 22791820, PMID 10893425, PMID 19915674, PMID 1618328, PMID 16554811, PMID 15489334, PMID 9083101, PMID 14702039